ATP biosynthesis

Organism: Escherichia coli K-12 MG1655
Source: EcoCyc 27.1

Identifier: PWY-7980
Pathway class: Generation of Precursor Metabolites and Energy
Linked pathways: ADP -> adenosine ribonucleotides de novo biosynthesis; ATP -> adenosine deoxyribonucleotides de novo biosynthesis II

Summary:
EC 7.1.2.2, is an enzyme that uses the free energy derived from the transmembrane proton gradient to catalyze the synthesis of ATP from ADP and inorganic phosphate.

Several types of ATP synthases are known. The F-type is a large enzyme found in mitochondria, chloroplasts and bacteria. The enzyme comprises two subcomplexes - a membrane sector (Fo) and a cytoplasmic-compartment sector (F1). Functionally, ATP synthase may be considered tripartite, consisting of a rotor, a rotor stalk or stator, and three catalytic sites where ATP synthesis or hydrolysis occurs [PMID 11997128, 17662937]. The enzyme is a rotary molecular nanomotor that couples the mechanical force of subunit rotation to the synthesis or hydrolysis of ATP at the enzyme's catalytic sites. Proton movement across the membrane, which is driven by the H+ electrochemical potential gradient, generates subunit rotation that drives ATP synthesis by forcing sequential conformational changes at each of the three catalytic sites. The rotor rotates by consecutive 120° angles, and performs parts of the ATP synthesis reaction during rotation. 

The V-type (in vacuoles and clathrin-coated vesicles) and bacterial P-type (plasma) enzymes have a similar structure but, under physiological conditions, operate in the opposite direction, utilizing energy from ATP hydrolysis to pump protons or other ions across the membrane [PMID 10600677, 21179061].

In facultatively aerobic organisms such as E. coli, the enzyme can change its direction according to the growth mode. While the enzyme operates as an ATP synthase during aerobic respiration, it functions in the reverse direction during fermentation, catalyzing the hydrolysis of ATP to generate the electrochemical proton gradient needed for other membrane functions [PMID 14985119].

Reactions in order:
1. ADP [in] + phosphate [in] + 4 H+ [out] <=> ATP [in] + H2O [in] + 3 H+ [in] (EC 7.1.2.2; ATPSYN-RXN; location: inner membrane (sensu Gram-negative Bacteria))
   enzyme: ATP synthase, encoded by atpC (b3731) + atpH (b3735) + atpA (b3734) + atpG (b3733) + atpD (b3732) + atpE (b3737) + atpF (b3736) + atpB (b3738); cofactors: Mg2+; inhibited by citreoviridin, quercetin, trans-resveratrol, 4-chloro-7-nitrobenzo-2-oxa-1,3-diazole, dicyclohexylcarbodiimide, aurovertin, fluoroaluminate, melittin, efrapeptin; evidence: experimental, PMID 18316723, 2536718. Note: The H+/ATP ratio reflects the number of protons transported for every molecule of ATP synthesized. Based on a model of rotational catalysis for ATP synthase the H+/ATP ratio is equal to the c/β subunit stoichiometric ratio which for E. coli K-12 is 3.3 (c10/β3) [PMID 11320246]. A thermodynamic H+/ATP ratio of 4 for E. coli ATP synthase has been experimentally determined [PMID 18316723] and this value is used in the above equation. Dihydrogen phosphate is likely to be the phosphate donor during ATP synthesis [PMID 1531027].

Genes (8): atpC, atpH, atpA, atpG, atpD, atpE, atpF, atpB
